Curated chemical-gene interactions, Comparative Toxicogenomics Database
Organism: Homo sapiens

The compound results in increased expression of mRNA:
- ABCB6, AKR1B10, AKR1C1, AKR1C2, AKR1C3, ATG3, CAPN7, CBR1, CBR3, CCNI, CLTC, COMMD10, CYP4F11, DHRS2, EME1, EPHX1, ESD, FECH, FTH1, G6PD, GCLM, GPX2, GPX3, ZDHHC17, HMOX1, IGF2R, KITLG, LIAS, MAFG, MAPK12, ME1, METAP2, MGST1, NQO1, PRDX3, PRDX6, PTGR1, SERINC2, SLC7A11, SQSTM1, SRXN1, SULT1A1, SULT1A3, SULT1A4, TMED4, TNFRSF11A, TNFRSF11B, TNFRSF25, TNFSF9, TRPM7, TXN, TXNRD1, USP40 (PMID 17822822)
- ATF3, BYSL, DUSP1, DUSP4, DUSP5, MYC, ZNF746 (PMID 23287710)
- GCLC, HDAC8 (PMID 35750087)

The compound results in decreased expression of mRNA:
- ALDH3B2, ALDH4A1, ANKRD34A, ANXA1, CA12, CAPN13, CAPN2, CASP7, CAV1, CAV2, CCN5, CDH12, CRABP2, CTNND2, CYP1A1, CYP1B1, CYP2J2, CYP4B1, DOCK8, FHOD3, GADD45B, HS6ST2, IDH2, IFITM1, IGFBP2, IGFBP4, IGFBP5, IL1R1, ING3, ITGA6, ITGB6, MMP16, PCSK6, PGM2L1, PRLR, PTPN13, SASH1, SELENBP1, SELENOP, SHANK2, SHISA2, SIDT1, ST3GAL1, ST7, TIMP2, TIMP3, TM4SF1, TMPRSS2, TRAF5, WWOX (PMID 17822822)
- AFP, CAT, GSTA3, GSTP1 (PMID 35750087)

The compound results in increased expression of protein:
- ATF3 (PMID 23287710)
- BDNF (PMID 35835329)
- EPHX1 (PMID 17822822)

The compound affects the expression of mRNA:
- HDAC2, HDAC9, TP53 (PMID 35750087)

The compound results in increased mutagenesis of gene:
- TP53 (PMID 15240786)

Interactions in context:
- CASP10 protein polymorphism affects the susceptibility to the compound (PMID 27062911)
- CASP8 gene polymorphism affects the susceptibility to the compound (PMID 27062911)
- [CYP2E1 gene polymorphism co-treated with EPHX1 gene polymorphism co-treated with GSTT1 gene polymorphism] affects the abundance of the compound (PMID 19131562)
- [CYP2E1 gene polymorphism co-treated with EPHX1 gene polymorphism co-treated with GSTT1 gene polymorphism] affects the metabolism of the compound (PMID 19131562)
- [CYP2E1 gene polymorphism co-treated with GSTM1 gene polymorphism] affects the abundance of the compound (PMID 19131562)
- [CYP2E1 gene polymorphism co-treated with GSTM1 gene polymorphism co-treated with GSTT1 gene polymorphism] affects the abundance of the compound (PMID 19131562)
- [EPHX1 gene polymorphism affects the metabolism of Acrylamide] which affects the chemical synthesis of the compound analog (PMID 21402133)
- GSTM1 gene polymorphism affects the abundance of the compound (PMID 19131562)
- GSTT1 gene polymorphism affects the abundance of the compound (PMID 19131562)

Effects on cell and tissue processes:
- the compound results in increased astrocyte differentiation, in Neural Stem Cells (PMID 35835329)
- the compound affects cellular metabolic process, in Neural Stem Cells, Mitochondria (PMID 35835329)
- [CASP10 protein polymorphism affects the susceptibility to the compound] which affects cellular response to DNA damage stimulus, in Blood (PMID 27062911)
- [CASP8 gene polymorphism affects the susceptibility to the compound] which affects cellular response to DNA damage stimulus, in Blood (PMID 27062911)
- the compound results in decreased dendrite arborization, in Neural Stem Cells (PMID 35835329)
- the compound results in increased morphogenesis of a branching structure, in Neural Stem Cells (PMID 35835329)
- the compound results in increased negative regulation of cell differentiation, in Hep G2 Cells (PMID 35750087)
- the compound results in increased negative regulation of cell differentiation, in Hepatocytes, Cell Line, Transformed (PMID 35750087)
- [the compound results in increased negative regulation of cell differentiation] which results in increased expression of PROM1 protein, in Hep G2 Cells (PMID 35750087)
- [the compound results in increased negative regulation of cell differentiation] which results in increased expression of PROM1 protein, in Hepatocytes, Cell Line, Transformed (PMID 35750087)
- the compound results in increased negative regulation of synapse assembly, in Neural Stem Cells (PMID 35835329)
- the compound results in increased neural precursor cell proliferation, in Neural Stem Cells (PMID 35835329)
- the compound results in increased positive regulation of cell death, in Hepatocytes, Cell Line, Transformed (PMID 35750087)
- the compound results in increased positive regulation of cell death, in Hep G2 Cells (PMID 35750087)
- the compound results in increased positive regulation of mitotic cell cycle, in Hep G2 Cells (PMID 35750087)
- [CASP8 gene polymorphism affects the susceptibility to the compound] which affects replication-born double-strand break repair via sister chromatid exchange, in Blood (PMID 27062911)

Compound: glycidamide (MeSH C071834)
